Gastrin/cholecystokinin type B receptor (gene CCKBR, UniProt P79266, BMDBP02769)

Organism: Bos taurus
Type: enzyme
General function: Involved in gastrin receptor activity
Specific function: Receptor for gastrin and cholecystokinin. The CCK-B receptors occur throughout the central nervous system where they modulate anxiety, analgesia, arousal, and neuroleptic activity. This receptor mediates its action by association with G proteins that activate a phosphatidylinositol-calcium second messenger system.

Associated metabolites
Calcium